Caption: A) Tomato plants showing thermotolerance at elevated level of CO2. B) A working model showing Gluc-G protein signaling pathway regulates plant resilience under high temperature and elevated CO2 in tomato. Amb, ambient CO2 (400 μmol mol−1); Ele, elevate CO2 (800 μmol mol−1); HT, higher temperature (45°C); NT, normal temperature (25°C) (Wang et al. 2024)
Paper: Climate-ready crops: Unveiling the molecular dynamics of CO2 and glucose in plant thermotolerance. Prateek Jain, et al. Plant Physiol. 2024 Jun;195(2). PMC11142332, F1
Pathway figure: A) Tomato plants showing thermotolerance at elevated level of CO2
